Coagulation pathway
COVID-19 Disease Map. Organism: Homo sapiens.

Authors: Goar Frishman, Helmholtz Zentrum München /Institute of Experimental Genetics, Munich, Germany Gisela Fobo, Helmholtz Zentrum München / Institute of Experimental Genetics, Munich, Germany Corinna Montrone, Helmholtz Zentrum München / Institute of Experimental Genetics, Munich, Germany Marek Ostaszewski, Luxembourg Centre for Systems Biomedicine (LCSB), Luxembourg Description: Thrombosis model of COVID-19

Interactions:
1. acetazolamide [extracellular region] inhibits CA12 [infected cell] (PMID 34074197)
2. Nsp7 [infected cell] + CA12 [infected cell] => Nsp7:CA12 [infected cell] (PMID 33845483)
3. CHO3- [infected cell] + H+ [infected cell] => CO2 [infected cell] + H2O [infected cell] (catalysed by CA12 [infected cell])
4. CO2 [infected cell] triggers respiratory acidosis [infected cell] (PMID 32572334)
5. respiratory acidosis [infected cell] may activate cytokine production involved in inflammatory response [infected cell] (PMID 32572334)
6. cytokine production involved in inflammatory response [infected cell] may activate renin angiotensin system [extracellular region] (PMID 32572334)
7. (synthesis) => AGT [blood] (requires renin angiotensin system [extracellular region]; PMID 28062309)
8. AGT [blood] => angiotensin I [blood] (catalysed by REN [blood]; PMID 10585461, 6172448, 30934934)
9. angiotensin I [blood] => angiotensin II [blood] (catalysed by ACE [blood]; PMID 10969042, 190881, 19065996)
10. angiotensin I [blood] => angiotensin II [blood] (PMID 32048163)
11. PLAT [blood] => PLAT {active} [blood] (inhibited by SERPINE1 {active} [blood], angiotensin I-7 [blood], PROC {active} [blood]; catalysed by bradykinin [blood], angiotensin II [blood]; PMID 3124286, 3096399, 12091055, 10373228)
12. angiotensin II [blood] => angiotensin I-7 [blood] (catalysed by ACE2 {active} [endothelium, vascular]; PMID 23392115, 32336612, 22536270)
13. AGTR1 [platelet] => AGTR1 {active} [platelet] (stimulated by angiotensin II [blood]; PMID 8158359, 7759541, 7499361)
14. angiotensin II [blood] triggers Thrombosis [blood] (PMID 20975035)
15. (synthesis) => aldosterone [blood] (requires SARS-CoV-2 infection [blood]; catalysed by angiotensin II [blood], K+ [blood], AGTR1 {active} [endothelium, vascular], ACTH [blood]; PMID 173529, 8404594, 32565254)
16. SERPINE1 [blood] => SERPINE1 {active} [blood] (catalysed by aldosterone [blood], angiotensin II [blood], IL6 [blood], AGTR1 {active} [endothelium, vascular]; inhibited by angiotensin I-7 [blood]; PMID 20591974, 8034668, 11983698, 2091055, 12091055)
17. AGTR1 [endothelium, vascular] => AGTR1 {active} [endothelium, vascular] (stimulated by angiotensin II [blood]; PMID 11983698)
18. PLG [blood] => plasmin [blood] (catalysed by PLAT {active} [blood], PLAU {active} [blood], F11a {active} [blood], KLKB1 [blood], PLAT [blood] and nafamostat [blood]; PMID 3850647, 89876, 6539333, 2966802, 5006793)
19. plasmin [blood] + SERPINF2 [blood] => SERPINF2:Plasmin [blood] (association; stimulated by SARS-CoV-2 infection [blood]; PMID 2437112)
20. (synthesis) => C5a [blood] (requires plasmin [blood]; PMID 27077125)
21. fibrin polymer [blood] => D-dimer [blood] (catalysed by plasmin [blood], SERPINH1 {active} [blood]; requires SARS-CoV-2 infection [blood]; PMID 29096812, 10574983, 32172226)
22. FBLN5 [blood] + LOXL1 [blood] => FBLN5:LOXL1 [blood] (catalysed by plasmin [blood]; PMID 21001709, 14745449)
23. Nsp9 [blood] + fibrillin (FBLN2:FBN1) [blood] + FBLN5 [blood] => FBLN2:Nsp9:FBLN5:FBN1 [blood] (catalysed by plasmin [blood]; PMID 32353859)
24. fibrillin (FBLN2:FBN1) [blood] => ELN:FBN1:FBLN2 [blood] (catalysed by plasmin [blood]; PMID 21001709, 10544250, 10825173)
25. plasmin [blood] triggers fibrinolysis [blood]
26. C5AR1 [infected cell] + C5a [blood] => C5a:C5AR1 [infected cell] (requires SARS-CoV-2 [blood]; inhibited by vilobelimab [blood]; PMID 34852172, 33015643)
27. neutrophil [blood] => neutrophil [extracellular region] (transport; possibly catalysed by C5a [blood]; PMID 33015643)
28. monocyte [blood] => monocyte [extracellular region] (transport; possibly catalysed by C5a [blood]; PMID 33015643)
29. RALA [infected cell] => RALA {active} [infected cell] (requires C5a:C5AR1 [infected cell]; PMID 34852172)
30. VWF [Weibel-Palade body] => VWF [extracellular region] (transport; requires RALA {active} [infected cell]; PMID 34852172)
31. SELP [Weibel-Palade body] => SELP [extracellular region] (transport; requires RALA {active} [infected cell]; PMID 34852172)
32. VWF [extracellular region] and SELP [extracellular region] catalyses platelet aggregation [infected cell]
33. neutrophil [extracellular region] may activate blood coagulation [infected cell] (PMID 33015643)
34. FBLN2:Nsp9:FBLN5:FBN1 [blood] => fibrillin-1 {45-2731}:asprosin {2732-2871} [blood]
35. fibrillin-1 {45-2731}:asprosin {2732-2871} [blood] => fibrillin-1 {45-2731} [blood] + asprosin {2732-2871} [blood] (requires FURIN [endothelium, vascular])
36. asprosin {2732-2871} [blood] => (degraded) (requires SARS-CoV-2 [blood]; PMID 35023691)
37. (synthesis) => asprosin {2732-2871} [blood] (requires diabetes mellitus, type 2 [blood], pediatric obesity [blood]; PMID 29104036, 31775140)
38. (synthesis) => ROS [blood] (requires SARS-CoV-2 [blood]; PMID 35023691)
39. PLG [blood] => (degraded) (requires fibrinolysis [blood]; PMID 33260813)
40. fibrinolysis [blood] inhibits blood coagulation, fibrin clot formation [blood] (PMID 33260813)
41. blood coagulation, fibrin clot formation [blood] inhibits pulmonary gas exchange [blood] (PMID 33260813)
42. MAS1 [platelet] => MAS1 {active} [platelet] (stimulated by angiotensin I-7 [blood]; PMID 18026570)
43. MAS1 {active} [platelet] inhibits thrombus formation [platelet] (PMID 18026570, 21789389)
44. AGTR1 {active} [platelet] triggers thrombus formation [platelet] (PMID 16391415)
45. aldosterone [blood] => aldosterone [endothelium, vascular] (transport; PMID 8202152, 18202152)
46. (synthesis) => ACE [blood] (catalysed by aldosterone [blood]; PMID 5932931, 15932931)
47. aldosterone [blood] modulates Hypokalemia [blood] (PMID 32252108)
48. NR3C2 [endothelium, vascular] => NR3C2 {active} [endothelium, vascular] (stimulated by aldosterone [endothelium, vascular], AGTR1 {active} [endothelium, vascular]; PMID 21349712, 7045029, 27045029)
49. aldosterone [endothelium, vascular] triggers vascular remodeling [endothelium, vascular] (PMID 27045029)
50. aldosterone [endothelium, vascular] triggers vascular inflammation [endothelium, vascular] (PMID 27045029)
51. NR3C2 {active} [endothelium, vascular] triggers thrombosis [endothelium, vascular] (PMID 3165516, 31655164)
52. bradykinin [blood] => bradykinin (1-5) [blood] + peptide [blood] (catalysed by ACE [blood]; PMID 10969042, 30036596, 10749699)
53. (synthesis) => K+ [blood] (inhibited by Hypokalemia [blood]; PMID 32525548)
54. SERPINE1 {active} [blood] + PLAT [blood] => SERPINE1 {active}:PLAT [blood] (association; requires SARS-CoV-2 infection [blood]; PMID 22449964)
55. PLAU [endothelium, vascular] => PLAU {active} [blood] (inhibited by SERPINE1 {active} [blood]; PMID 21199867)
56. AGTR1 {active} [endothelium, vascular] triggers thrombosis [endothelium, vascular] (PMID 26709040)
57. zonisamide [extracellular region] may modulate CA12 [infected cell] (PMID 17582922, 18537527, 17762320, 19703035, 18782051)
58. benzthiazide [extracellular region] may modulate CA12 [infected cell] (PMID 19119014)
59. ACE2 {active} [endothelium, vascular] + S [extracellular region] => S:ACE2 {active} [endothelium, vascular] (association; PMID 32275855)
60. S [extracellular region] => C4b [endothelium, vascular] (PMID 32299776)
61. C6:C8B:C9:C7:C5b:C8G:C8A {active} [endothelium, vascular] + S [extracellular region] => C8B:S:C5b:C7:C9:C6:C8G:C8A {active} [endothelium, vascular] (PMID 32299776)
62. (synthesis) => C4b [endothelium, vascular] (stimulated by SARS-CoV-2 infection [blood], S [extracellular region]; PMID 32299776)
63. S:ACE2 {active} [endothelium, vascular] triggers SARS-CoV-2 viral entry [endothelium, vascular] (PMID 32142651)
64. C4b [endothelium, vascular] triggers C4d deposition [endothelium, vascular] (PMID 19362461, 32299776)
65. C4b [endothelium, vascular] triggers thrombosis [endothelium, vascular] (PMID 25573909)
66. C4d deposition [endothelium, vascular] triggers septal capillary necrosis [endothelium, vascular] (PMID 19362461)
67. hydroflumethiazide [extracellular region] may modulate CA12 [infected cell] (PMID 19119014)
68. MASP1 [blood] => MASP1 {active} [blood] (stimulated by MBL2 [blood]; PMID 11290788)
69. C2 [blood] => C2a [blood] + C2b [blood] (cleavage; catalysed by MASP1 {active} [blood]; PMID 10946292)
70. C4b [blood] + C2a [blood] => C2a:C4b [blood] (association; PMID 26521297)
71. C3 [blood] => C3a [blood] (cleavage; catalysed by CFB:C3b [blood], C2a:C4b [blood]; PMID 17395591, 427127)
72. C5 [blood] => C5b [blood] + C5a [blood] (cleavage; catalysed by C2a:C4b [blood], CFB:C3b [blood]; PMID 30083158, 12878586, 28630159)
73. C3a [blood] + CFB:C3b [blood] => CFB:C3b [blood] (association; PMID 26521297)
74. C5b [blood] + C6 [blood] => C6:C5b [blood] (association; PMID 5058233, 28630159)
75. C6:C5b [blood] + C7 [blood] => C5b:C7:C6 [endothelium, vascular] (association; PMID 5058233, 28630159)
76. C5b:C7:C6 [endothelium, vascular] + C8G:C8A:C8B [blood] => C7:C8B:C5b:C8A:C6:C8G [endothelium, vascular] (association; PMID 284414, 28630159)
77. C7:C8B:C5b:C8A:C6:C8G [endothelium, vascular] + C9 [blood] => C6:C8B:C9:C7:C5b:C8G:C8A {active} [endothelium, vascular] (association; PMID 6796960, 28630159)
78. C6:C8B:C9:C7:C5b:C8G:C8A {active} [endothelium, vascular] triggers C5b-9 deposition [extracellular region] (PMID 19362461, 32299776)
79. (synthesis) => PLG [blood] (stimulated by C6:C8B:C9:C7:C5b:C8G:C8A {active} [endothelium, vascular]; PMID 9012652)
80. C6:C8B:C9:C7:C5b:C8G:C8A {active} [endothelium, vascular] triggers Thrombosis [blood] (PMID 25573909)
81. C5b-9 deposition [extracellular region] triggers platelet aggregation [extracellular region] (PMID 19362461)
82. C5b-9 deposition [extracellular region] triggers apoptosis [extracellular region] (PMID 10807586)
83. MASP2 [blood] => MASP2 {active} [blood] (stimulated by SARS-CoV-2 infection [blood]; PMID 32299776, 11290788)
84. C4A [blood] => C4b [blood] + C4A [blood] (cleavage; catalysed by MASP2 {active} [blood]; PMID 21664989, 22949645)
85. MASP2 {active} [blood] triggers MASP2 deposition [endothelium, vascular] (PMID 32299776)
86. C4b [blood] => C4b [endothelium, vascular] (catalysed by CFI [blood]; PMID 19362461)
87. (synthesis) => C6:C8B:C9:C7:C5b:C8G:C8A {active} [endothelium, vascular] (requires SARS-CoV-2 infection [blood])
88. prorenin [blood] => REN [blood] (catalysed by kallikrein {active} [blood]; PMID 692685)
89. (synthesis) => C5a [blood] (requires SARS-CoV-2 infection [blood])
90. SARS-CoV-2 [blood] may activate acute respiratory distress syndrome (ARDS) [blood] (PMID 33260813)
91. acute respiratory distress syndrome (ARDS) [blood] may activate blood coagulation, fibrin clot formation [blood] (PMID 33260813)
92. (synthesis) => ACE2 [blood] (PMID 28116710)
93. (synthesis) => angiotensin II [blood] (catalysed by SARS-CoV-2 infection [blood]; PMID 32048163)
94. ACE2 [blood] => ACE2 {active} [endothelium, vascular] (inhibited by SARS-CoV-2 infection [blood]; PMID 16008552, 32336612)
95. PROC [blood] => PROC {active} [blood] (requires SARS-CoV-2 infection [blood]; PMID 32302438)
96. F5 [blood] => F5a {active} [blood] (inhibited by thrombin {active}:thrombomodulin [blood], PROC {active} [blood]; PMID 2322551, 6572921, 6282863)
97. F8 [blood] => peptide [blood] + F8a {active} [blood] (cleavage; catalysed by thrombin {active} [blood]; inhibited by PROC {active} [blood]; PMID 15746105)
98. F10a {active} [blood] + F5a {active} [blood] => F5a {active}:F10a {active} [blood] (association; PMID 2303476)
99. prothrombin [blood] => thrombin [blood] (catalysed by F5a {active}:F10a {active} [blood]; PMID 4430674, 3818642)
100. thrombin [blood] => thrombin {active} [blood] (inhibited by antithrombin [blood]; catalysed by Heparin [blood]; PMID 579490)
101. fibrinogen (FGG:FGB:FGA) [blood] => fibrin monomer [blood] (catalysed by thrombin [blood]; inhibited by thrombin {active}:thrombomodulin [blood]; requires SARS-CoV-2 infection [blood]; PMID 28228446, 6282863, 2117226)
102. F12a {active} [blood] => F11 [blood] + F11a {active} [blood] (cleavage; catalysed by thrombin {active} [blood]; PMID 21304106, 8631976)
103. antithrombin [blood] + thrombin {active} [blood] => TAT complex (thrombin {active}:antithrombin) [blood] (association; requires SARS-CoV-2 infection [blood]; PMID 8136018)
104. SERPINH1 [blood] => SERPINH1 {active} [blood] (catalysed by thrombin {active} [blood]; PMID 23809134, 7782309)
105. thrombin {active} [blood] + thrombomodulin [endothelium, vascular] => thrombin {active}:thrombomodulin [blood] (association; PMID 8388351, 6282863)
106. F9 [blood] => F9a {active} [blood] (catalysed by F11a {active} [blood]; PMID 9100000)
107. F10 [blood] => F10a {active} [blood] + peptide [blood] (cleavage; catalysed by F9a {active} [blood]; inhibited by antithrombin [blood]; PMID 15853774, 11551226)
108. F9a {active} [blood] + F8a {active} [blood] => F8:F9 (F9a {active}:F8a {active}) [blood] (association; PMID 22471307)
109. fibrin monomer [blood] => fibrin polymer [blood] (catalysed by F13a {active} [blood]; PMID 29096812, 7577232)
110. Nsp7 [infected cell] + RALA [infected cell] => RALA:Nsp7 [infected cell] (PMID 32353859)
111. RALA [infected cell] + GDP [infected cell] => RALA:GDP [infected cell] (PMID 10592235)
112. F12 [blood] => F12a {active} [blood] + peptide [blood] (cleavage; catalysed by KLKB1 [blood]; PMID 7391081, 864009)
113. KLKB1 [blood] => kallikrein {active} [blood] (catalysed by F12a {active} [blood]; PMID 21304106)
114. (synthesis) => C5AR1 [infected cell] (possibly catalysed by IL6 [infected cell]; PMID 34852172)
115. (synthesis) => IL1B [blood] (stimulated by SARS-CoV-2 infection [blood], cytokine storm [blood]; PMID 32359396)
116. (synthesis) => IL6 [blood] (stimulated by SARS-CoV-2 infection [blood], cytokine storm [blood]; PMID 32286245)
117. (synthesis) => CXCL8 [blood] (stimulated by SARS-CoV-2 infection [blood], cytokine storm [blood]; PMID 32286245)
118. (synthesis) => IL2RA [blood] (stimulated by SARS-CoV-2 infection [blood], cytokine storm [blood]; PMID 32286245)
119. (synthesis) => TNF [blood] (stimulated by SARS-CoV-2 infection [blood], cytokine storm [blood]; PMID 32504360)
120. ATP1A:ATP1B:FXYDs (ATP1B1:ATP1A1:FXYDs (FXYD4:FXYD6:FXYD2:FXYD7:FXYD1:FXYD3:FXYD5)) [basolateral membrane] => ATP1A:ATP1B:FXYDs (ATP1B1:ATP1A1:FXYDs (FXYD4:FXYD6:FXYD2:FXYD7:FXYD1:FXYD3:FXYD5)) {active} [basolateral membrane] (inhibited by SARS-CoV-2 infection [blood], cytokine storm [blood]; PMID 12045105)
121. IL1B [blood] triggers Thrombosis [blood] (PMID 27561337)
122. IL6 [blood] triggers Thrombosis [blood] (PMID 27561337)
123. CXCL8 [blood] triggers Thrombosis [blood] (PMID 27561337)
124. IL2RA [blood] triggers Thrombosis [blood] (PMID 20483636)
125. TNF [blood] triggers Thrombosis [blood] (PMID 27561337, 23079185)
126. ATP1A:ATP1B:FXYDs (ATP1B1:ATP1A1:FXYDs (FXYD4:FXYD6:FXYD2:FXYD7:FXYD1:FXYD3:FXYD5)) {active} [basolateral membrane] stimulates alveolar fluid clearance [alveolar epithelium] (PMID 12045105)
127. alveolar fluid clearance [alveolar epithelium] inhibits pulmonary edema [alveolar epithelium]
128. pulmonary edema [alveolar epithelium] triggers acute respiratory distress syndrome (ARDS) [blood]
129. pulmonary edema [alveolar epithelium] inhibits pulmonary gas exchange [blood]
130. (synthesis) => F8 [blood] (requires SARS-CoV-2 infection [blood]; PMID 32367170)
131. (synthesis) => CRP [blood] (requires SARS-CoV-2 infection [blood]; PMID 32171076)
132. CRP [blood] triggers Thrombosis [blood] (PMID 9490235)
133. KLKB1 [blood] + KNG1 [blood] => KNG1:KLKB1 [blood] (association; PMID 7944388)
134. KNG1:KLKB1 [blood] => kininogen [blood] + bradykinin [blood] + kallikrein {active} [blood] (cleavage; catalysed by KNG1:KLKB1 [blood]; PMID 4627469, 6768384)
135. (synthesis) => PLAT {active} [blood] (stimulated by bradykinin [blood]; PMID 9066005)
136. (synthesis) => antithrombin [blood] (inhibited by SARS-CoV-2 infection [blood]; PMID 32302438)
137. (synthesis) => fibrinogen (FGG:FGB:FGA) [blood] (requires SARS-CoV-2 infection [blood]; PMID 32172226, 2117226)
138. fibrinogen (FGG:FGB:FGA) [blood] + GP6 [platelet] => fibrinogen:GP6 (FGB:FGA:FGG:GP6) [platelet] (association; PMID 29472360)
139. fibrinogen:GP6 (FGB:FGA:FGG:GP6) [platelet] triggers platelet activation [platelet] (PMID 29472360)
140. platelet activation [platelet] triggers thrombus formation [platelet] (PMID 25051961, 19465929)
141. VWF [blood] => VWF {active} [blood] (requires SARS-CoV-2 infection [blood]; PMID 32367170)
142. (synthesis) => thrombomodulin [endothelium, vascular] (requires SARS-CoV-2 infection [blood])
143. SARS-CoV-2 infection [blood] triggers Hypokalemia [blood] (PMID 32525548)
144. VWF {active} [blood] triggers Thrombosis [blood] (PMID 3500650)
145. GP6:ITGA2:ITGB1 [platelet] + VWF {active} [blood] => ITGA2:ITGB1:VWF:GP6 [platelet] (association; PMID 25051961)
146. ITGA2:ITGB1:VWF:GP6 [platelet] => (degraded) (several steps; PMID 19286885)
147. ITGA2:ITGB1:VWF:GP6 [platelet] triggers platelet activation [platelet] (PMID 25051961)
148. GP6 [platelet] + ITGA2:ITGAB1 (ITGA2:ITGB1) [platelet] => GP6:ITGA2:ITGB1 [platelet] (association; PMID 25051961)
149. diabetes mellitus, type 2 [blood] triggers insulin resistance [blood]
150. pediatric obesity [blood] may activate insulin resistance [blood] (PMID 31775140)

Genes: C6, C5, C8B, C7, C9, C8G, C8A, FGG, FGB, FGA, CFB, C3, GP6, KNG1, KLKB1, ITGA2, ITGB1, SERPINF2, SERPINE1, PLAT, VWF, RALA, C5AR1, ELN, FBN1, FBLN2, FBLN5, LOXL1, CA12, ACE2, ATP1B1, ATP1A1, FXYD4, FXYD6, FXYD2, FXYD7, FXYD1, FXYD3, FXYD5, MBL2, F10, PLAU, AGT, F11, F9, AGTR1, F12, MASP1, ACE, CFI, REN, NR3C2, PROC, IL2RA, MASP2, CXCL8, SERPINH1, C4A, CRP, F5, TNF, C2, IL1B, MAS1, KLK4, IL6, F8, SELP, FURIN, PLG

Small molecules and drugs: GDP, angiotensin I-7, K+, aldosterone, angiotensin II, angiotensin I, Heparin, ACTH, vilobelimab, nafamostat, ROS, acetazolamide, zonisamide, CHO3-, H+, H2O, CO2, benzthiazide, hydroflumethiazide

Outcomes and processes: Thrombosis, septal capillary necrosis, SARS-CoV-2 viral entry, SARS-CoV-2 infection, vascular remodeling, C4d deposition, cytokine storm, C5b-9 deposition, platelet aggregation, vascular inflammation, thrombus formation, platelet activation, Hypokalemia, MASP2 deposition, apoptosis, blood coagulation, diabetes mellitus, type 2, insulin resistance, pediatric obesity, pulmonary gas exchange, blood coagulation, fibrin clot formation, acute respiratory distress syndrome (ARDS), fibrinolysis, cytokine production involved in inflammatory response, renin angiotensin system, respiratory acidosis, thrombosis, sodium channel activity, alveolar fluid clearance, pulmonary edema